Pathway figure: Apoptosis Triggering, an Important Way for Natural Products From Herbal Medicines to Treat Pancreatic Cancers
Paper: Apoptosis Triggering, an Important Way for Natural Products From Herbal Medicines to Treat Pancreatic Cancers. Meiyan Li, et al. Front Pharmacol. 2021;12:796300. PMC8863938, F5
Candidate Homo sapiens genes, from OCR of the figure and alias matching: IK, BAX, XIAP

Caption: NF-κB mediated apoptotic pathway of pancreatic cancer induced by herbal medicines.
